Target: SLC33A1
Organism: Homo sapiens
Identifier: O00400
Protein name: Acetyl-coenzyme A transporter 1

Regulation collected from pathway and interaction resources:
- Signalling regulators without a cited paper, each activates SLC33A1: AGT, CASP8 [KEGG]
- Binding partners, no direction known: FOXO6 [KEGG]

Intercellular roles and location: extracellular, intracellular, receptor, transmembrane, transporter